tyrosine degradation III

Organism: Mus musculus
Source: MouseCyc (gene list; steps from MetaCyc)

Steps:
1. L-tyrosine + 2-oxoglutarate <=> 3-(4-hydroxyphenyl)pyruvate + L-glutamate (EC 2.6.1.1, 2.6.1.57, 2.6.1.5, 2.6.1.27; TYROSINE-AMINOTRANSFERASE-RXN)
2. L-tyrosine + pyruvate <=> 3-(4-hydroxyphenyl)pyruvate + L-alanine (EC 2.6.1.58; RXN3O-4157)
3. H+ + 3-(4-hydroxyphenyl)pyruvate => CO2 + (4-hydroxyphenyl)acetaldehyde (EC 4.1.1.80; 4.1.1.80-RXN)
   follows step 1
4. H+ + (4-hydroxyphenyl)acetaldehyde + NADH => 4-tyrosol + NAD+ (EC 1.1.1.1; RXN3O-4113)

Genes (1): Tat

Identifier: PWY3O-4108
Pathway class: L-tyrosine Degradation
Expected taxonomic range: Fungi
References: PMID 1478472, 9491083, 10207060, 6763508, 13546168, 13750129, 9491082, 12902239, 15933030

Summary (from the reference record of this pathway):
While Saccharomyces cerevisiae can utilize only a limited range of carbon sources [PMID 1478472] it can obtain its nitrogen from many different sources, including most amino acids [Large68]. The most common mechanism for retreiving the nitrogen from amino acids is transamination, using 2-oxoglutarate or other 2-oxo acids as amino acceptors. This process leaves the carbon skeleton of the amino acid intact, in the form of a 2-oxo acid. In a few cases the resulting 2-oxo acid can be directly fed into central metabolism (such as the case of L-alanine and its derived 2-keto acid, pyruvate). In most cases, though, the 2-oxo acids resulting from transamination are not intermediates of central metabolism, and are excreted from the cells after some transformation.

An important and common pathway for catabolism of amino acids by yeast is the Ehrlich pathway [Ehrlich07a]. In this pathway, following transamination of an amino acid into the corresponding 2-oxo acid, the 2-oxo acid is decarboxylated to an aldehyde. Depending on the redox status of the cells [PMID 12902239], the aldehydes can then be either reduced (by alcohol dehydrogenases) to alcohols, which are called collectively "fusel alcohols", or oxidized by aldehyde dehydrogenases to organic acids ("fusel acids") [PMID 15933030].

This pathway illustrates the Ehrlich pathway for L-tyrosine. The first reaction of this pathway can be catalyzed by both the constitutive aromatic amino acid aminotransferase I ( ARO8) and the inducible aromatic amino acid aminotransferase II ( ARO9) [PMID 6763508].

In vitro studies demonstrated that Aro9p is active with 2-oxo-3-phenylpropanoate, pyruvate, or 4-hydroxyphenylpyruvate, but not 2-oxoglutarate as the amino acceptor, while Aro8p is active with 2-oxo-3-phenylpropanoate, pyruvate, or 2-oxoglutarate [PMID 6763508].

Aro9p is induced by aromatic amino acids and is subject to nitrogen regulation [PMID 6763508, 10207060].
